EC 2.3.1.294: meromycolic acid 3-oxoacyl-(acyl carrier protein) synthase II (BRENDA)
Reaction: (Z)-hexadec-11-enoyl-[acyl-carrier protein] + malonyl-[acyl-carrier protein] = (Z)-3-oxooctadec-13-enoyl-[acyl-carrier protein] + CO2 + [acyl-carrier protein]
Class: Transferases > Acyltransferases > Transferring groups other than aminoacyl groups
Synonyms: ACP specific beta-ketoacyl synthase, beta-ketoacyl AcpM synthase, beta-ketoacyl acyl carrier protein synthase II, beta-ketoacyl-ACP synthase, beta-ketoacyl-AcpM synthase, beta-ketoacyl-acyl carrier protein synthase, beta-ketoacyl-acyl carrier protein synthase B, beta-ketoacyl-acyl carrier protein synthase KasB, beta-ketoacyl-acyl-carrier protein synthase, beta-ketoacylacyl synthase, FabF, KasB, KASII, Rv2246
MetaCyc pathways: mycolate biosynthesis

Protein in Mycobacterium tuberculosis: gene mtkasB, i.e. Rv2246 [Sridharan 2007a]; studied in [Kremer 2000, Schaeffer 2001, Molle 2006, Machutta 2010, Sridharan 2007b, Gao 2003, Bhatt 2007a, Vilcheze 2014, Bhatt 2007b, Slayden 2002, Yamada 2012]
Reaction and mechanism in Mycobacterium tuberculosis: (Z)-hexadec-11-enoyl-[acyl-carrier protein] + malonyl-[acyl-carrier protein] = (Z)-3-oxooctadec-13-enoyl-[acyl-carrier protein] + CO2 + [acyl-carrier protein] (active site structure with the Cys-His-His active site triad and the acyl binding channel, reaction mechanism, modeling) [Sridharan 2007a]
Natural substrates and products in Mycobacterium tuberculosis: the beta-ketoacyl acyl carrier protein synthase II is a mycobacterial elongation condensing enzyme involved in FAS-II, FAS-II is considered to elongate medium chain length fatty acyl primers to provide long chain, C56, precursors of mycolic acids, mycolic acids are long chain alpha-alkyl branched, beta-hydroxy fatty acids that represent a characteristic component of the Mycobacterium tuberculosis cell wall [Sridharan 2007a]; an ultra-long-chain di-unsaturated acyl-[acyl-carrier protein] + a malonyl-[acyl-carrier protein] -> an ultra-long-chain di-unsaturated 3-oxo-fatty acyl-[acyl-carrier protein] + CO2 + an [acyl-carrier protein] [Schaeffer 2001, Molle 2006, Sridharan 2007b, Gao 2003, Bhatt 2007a]; an ultra-long-chain di-unsaturated acyl-[acyl-carrier protein] + malonyl-[acyl-carrier protein AcpM] -> an ultra-long-chain di-unsaturated 3-oxo-fatty acyl-[acyl-carrier protein] + CO2 + [acyl-carrier protein AcpM] [Machutta 2010]; an ultra-long-chain di-unsaturated acyl-[acyl-carrier protein] + palmitoyl-[acyl-carrier protein AcpM] -> an ultra-long-chain di-unsaturated 3-oxo-fatty acyl-[acyl-carrier protein] + CO2 + [acyl-carrier protein AcpM] [Machutta 2010]; an ultra-long-chain di-unsaturated acyl-[acyl-carrier protein] + a malonyl-[acyl-carrier protein] -> an ultra-long-chain di-unsaturated 3-oxo-fatty acyl-[acyl-carrier protein] + CO2 + an [acyl-carrier protein] (C38-C42) [Slayden 2002]
Substrates and products in Mycobacterium tuberculosis: the enzyme catalyzes the Claisen-type condensation reaction [Sridharan 2007a]; C12:0-[acyl-carrier protein from Escherichia coli] + malonyl-[acyl-carrier protein from Escherichia coli] -> ? (very low activity) [Schaeffer 2001]; C20:0-[acyl-carrier protein from Escherichia coli] + malonyl-[acyl-carrier protein from Escherichia coli] -> ? (very low activity) [Schaeffer 2001]; C4:0-[acyl-carrier protein from Escherichia coli] + malonyl-[acyl-carrier protein from Escherichia coli] -> ? (very low activity) [Schaeffer 2001]; palmitoyl-CoA + malonyl-[acyl-carrier protein from Escherichia coli] -> ? (weak activity) [Schaeffer 2001]; palmitoyl-[acyl-carrier protein from Escherichia coli] + malonyl-[acyl-carrier protein from Escherichia coli] -> ? (best substrate) [Schaeffer 2001]; palmitoyl-[acyl-carrier protein M] + malonyl-[acyl-carrier protein M] -> ? [Molle 2006]; palmitoyl-CoA + a malonyl-[acyl-carrier protein] -> ? [Sridharan 2007b]; palmitoyl-CoA + malonyl-[acyl-carrier protein AcpM] -> ? [Slayden 2002]
Cofactors in Mycobacterium tuberculosis: NADPH (0.05 mM NADPH is used in assay conditions) [Schaeffer 2001]
Activators (+) in Mycobacterium tuberculosis: non-ionic detergents such as n-octyl-beta-D-glucopyranoside have no positive effect on enzyme activity [Slayden 2002]
Inhibitors (-) in Mycobacterium tuberculosis: thiolactomycin (binding structure, modeling) [Sridharan 2007a]; cerulenin (37-41% inhibition at 0.1 mM) [Schaeffer 2001]; thiolactomycin (64-65% inhibition at 0.1 mM) [Schaeffer 2001]; not inhibited by thiolactomycin [Machutta 2010]; n-octanesulfonylacetamide [Bhatt 2007a]; thiolactomycin [Bhatt 2007a]
IC50 in Mycobacterium tuberculosis: 0.09 mM for thiolactomycin (at pH 7.0 and 37°C) [Schaeffer 2001]
KM in Mycobacterium tuberculosis: 0.0014 mM for palmitoyl-[acyl-carrier protein from Escherichia coli] (at pH 7.0 and 37°C) [Schaeffer 2001]; 0.0019 mM for C20:0-[acyl-carrier protein from Escherichia coli] (at pH 7.0 and 37°C) [Schaeffer 2001]; 0.0135 mM for malonyl-[acyl-carrier protein from Escherichia coli] (at pH 7.0 and 37°C) [Schaeffer 2001]; 0.01 mM for malonyl-[acyl-carrier protein M] (at pH 7.0 and 37°C) [Molle 2006]; 0.0119 mM for palmitoyl-[acyl-carrier protein M] (at pH 7.0 and 37°C) [Molle 2006]
kcat in Mycobacterium tuberculosis: 0.01 s-1 for C20:0-[acyl-carrier protein from Escherichia coli] (at pH 7.0 and 37°C) [Schaeffer 2001]; 0.023 s-1 for malonyl-[acyl-carrier protein from Escherichia coli] (at pH 7.0 and 37°C) [Schaeffer 2001]; 0.027 s-1 for palmitoyl-[acyl-carrier protein from Escherichia coli] (at pH 7.0 and 37°C) [Schaeffer 2001]
kcat/KM in Mycobacterium tuberculosis: 1.67 mM-1 s-1 for malonyl-[acyl-carrier protein from Escherichia coli] (at pH 7.0 and 37°C) [Schaeffer 2001]; 5.33 mM-1 s-1 for C20:0-[acyl-carrier protein from Escherichia coli] (at pH 7.0 and 37°C) [Schaeffer 2001]; 18.33 mM-1 s-1 for palmitoyl-[acyl-carrier protein from Escherichia coli] (at pH 7.0 and 37°C) [Schaeffer 2001]
Specific activity in Mycobacterium tuberculosis: 0.0034 µmol/min/mg (with palmitoyl-CoA as substrate, at pH 7.0 and 37°C) [Schaeffer 2001]; 0.0318 µmol/min/mg (palmitoyl-[acyl-carrier protein] as substrate, at pH 7.0 and 37°C) [Schaeffer 2001]
Function in Mycobacterium tuberculosis: metabolism (the enzyme is involved in fatty acid and mycolic acid biosynthesis) [Kremer 2000]; malfunction (enzyme mutants exhibit strikingly altered cell wall permeability, leading to a marked increase in susceptibility to lipophilic antibiotics and the host antimicrobial molecules defensing and lysozyme. The predominant chain lengths are 2-4 carbons shorter for oxygenated mycolates in the absence of the enzyme) [Gao 2003]; physiological function (enzyme-dependent mycolate elongation is essential for cording and cell wall impermeability. Enzyme-dependent cell wall impermeability is essential for antibiotic resistance. The enzyme is essential for resistance to macrophage antimicrobial activity) [Gao 2003]; physiological function (the enzyme is involved in cording and acid-fast staining and is required for survival and virulence in infected mice) [Bhatt 2007a]; malfunction (enzyme gene deletion in Mycobacterium tuberculosis causes loss of acid-fastness and subclinical latent tuberculosis in immunocompetent mice. An additional outcome of enzyme gene deletion is the loss of ketomycolic acid trans-cyclopropanation and a drastic reduction in methoxymycolic acid trans-cyclopropanation. Although deletion of the enzyme also markedly alters the colony morphology and abolishes classic serpentine growth (cording), the most profound effect of enzyme gene deletion is the ability of the mutant strain to persist in infected immunocompetent mice for up to 600 days without causing disease or mortality) [Bhatt 2007b]; metabolism (when enzyme KasB is coexpressed with KasA, it appears to be capable of facilitating the production of lipids of the length of full meromycolic acids. KasB therefore may accept primers directly from KasA that average 40 carbons in length. KasA and KasB thus function in tandem to carrier out acyl chain elongation to achieve meromycolic acid synthesis from acyl primers provided by type I fatty acid synthase system) [Slayden 2002]; malfunction (an inactive enzyme-deficient mutant has less density of mycolic acid, embedded in periplasmic space, with normal thickness in the cell envelope, which results in loss of acid-fastness) [Yamada 2012]
Expression in Mycobacterium tuberculosis: up-regulated (the enzyme is up-regulated under aerobic conditions) [Bhatt 2007a]
Localisation in Mycobacterium tuberculosis: cytosol [Kremer 2000]
Post-translational modification in Mycobacterium tuberculosis: phosphoprotein (phosphorylation increases the activity of the enzyme in the elongation process of long chain fatty acids synthesis) [Molle 2006]; phosphoprotein (transphosphorylation increases the enzyme activity) [Bhatt 2007a]; phosphoprotein (phosphorylation of the enzyme at Thr334 and Thr336 profoundly decreases the condensing activity of the enzyme. Phosphorylation of the enzyme leads to increased cell wall permeability) [Vilcheze 2014]
Variants in Mycobacterium tuberculosis: C171Q (the mutant mimics the acyl-enzyme intermediate) [Machutta 2010]; T334A (phosphoablative mutant) [Vilcheze 2014]; T334A/T336A (phosphoablative mutant) [Vilcheze 2014]; T334D/T336D (the phosphomimetic mutant exhibits loss of acid-fast staining and is more susceptible to isoniazid, ethionamide and rifampicin compared to the wild type enzyme) [Vilcheze 2014]; T336A (phosphoablative mutant) [Vilcheze 2014]
Subunits in Mycobacterium tuberculosis: dimer (homodimer, crystal structure, mtKasB adopts a thiolase fold but contains unique structural features in the capping region that may be crucial to its preference for longer fatty acyl chains than its counterparts from other bacteria, residues 1-260 and 261-415 form topologically equivalent N and C-terminal betaalphabetaalphabetaalphabetabeta motifs, overview, structure comparisons) [Sridharan 2007a]; x * 45000, SDS-PAGE [Schaeffer 2001]; x * 46400, SDS-PAGE [Molle 2006]; homodimer (x-ray crystallography) [Sridharan 2007b]; x * 50000, SDS-PAGE [Vilcheze 2014]; x * 46400, calculated from amino acid sequence [Slayden 2002]
Molecular weight in Mycobacterium tuberculosis: 88000 Da (recombinant enzyme, gel filtration) [Sridharan 2007a]; 88000 Da (gel filtration) [Sridharan 2007b]
pH optimum in Mycobacterium tuberculosis: 8.5 [Slayden 2002]
Temperature optimum in Mycobacterium tuberculosis: 37 °C [Schaeffer 2001]
Temperature range in Mycobacterium tuberculosis: 30-42 °C (the enzyme displays about 2-3fold higher specific activities at 37°C compared with 30 or 42°C) [Schaeffer 2001]
Crystal structure in Mycobacterium tuberculosis: purified recombinant enzyme, sitting drop vapour diffusion method, from 100 mM Caps, pH 10.5, 20% w/v PEG 8000, 200 mM NaCl, and 5 mM C16-CoA, with spermidine-HCl and Foscholine-9 detergent added, X-ray diffraction crystal structure determination and analysis at 2.4-3.0 A resolution, molecular replacement, structure modeling [Sridharan 2007a]; in complex with palmitoyl-CoA, sitting drop vapor diffusion method, using 100 mM CAPS pH 10.5, 20 % w/v PEG 8000, 200 mM NaCl, spermine hydrochloride and foscholine-9 [Sridharan 2007b]
Cloning in Mycobacterium tuberculosis: gene mtkasB, expression of His-tagged enzyme in Escherichia coli [Sridharan 2007a]; expressed in Mycobacterium bovis BCG vaccine strain 1173P2 [Kremer 2000]; expressed in Escherichia coli BL21(DE3) cells [Schaeffer 2001]; expressed in Escherichia coli BL21(DE3)pLysS and Mycobacterium bovis BCG [Molle 2006]; expressed in Escherichia coli pLysS cells [Machutta 2010]; expressed in Escherichia coli Rosetta (DE3) cells [Sridharan 2007b]; expressed in Mycobacterium marinum kasB mutants [Gao 2003]; expressed in Mycobacterium smegmatis [Vilcheze 2014, Slayden 2002]
Purification in Mycobacterium tuberculosis: recombinant His-tagged enzyme from Escherichia coli by nickel affinity chromatography and gel filtration to near homogeneity [Sridharan 2007a]; Q-Sepharose column chromatography and HiTrap column chromatography [Schaeffer 2001]; glutathione-Sepharose 4B column chromatography and Ni-NTA agarose bead chromatography [Molle 2006]; nickel affinity chromatography and G-25 resin gel filtration [Machutta 2010]; Ni2+-charged HiTrap chelating agarose column chromatography and Superdex 200 gel filtration [Sridharan 2007b]
Application in Mycobacterium tuberculosis: drug development (the enzyme, along with the other enzyme involved in the FAS-II complex, is a potential target for development of anti-tubercular drugs) [Sridharan 2007a]
Names used in Mycobacterium tuberculosis: beta-ketoacyl acyl carrier protein synthase II [Sridharan 2007a, Sridharan 2007b]; KasB [Sridharan 2007a, Kremer 2000, Schaeffer 2001, Molle 2006, Machutta 2010, Sridharan 2007b, Gao 2003, Bhatt 2007a, Vilcheze 2014, Bhatt 2007b, Slayden 2002, Yamada 2012]; beta-ketoacyl-acyl-carrier protein synthase [Kremer 2000]; Rv2246 [Kremer 2000, Bhatt 2007a]; beta-ketoacyl-ACP synthase [Schaeffer 2001, Yamada 2012]; beta-ketoacyl-acyl carrier protein synthase [Schaeffer 2001, Machutta 2010, Vilcheze 2014, Bhatt 2007b]; beta-ketoacyl AcpM synthase [Molle 2006, Bhatt 2007a]; beta-ketoacyl-AcpM synthase [Machutta 2010]; beta-ketoacyl-acyl carrier protein synthase B [Gao 2003]; beta-ketoacylacyl synthase [Slayden 2002]

Protein in Escherichia coli: studied in [Borgaro 2011]
Natural substrates and products in Escherichia coli: an ultra-long-chain di-unsaturated acyl-[acyl-carrier protein] + a malonyl-[acyl-carrier protein] -> an ultra-long-chain di-unsaturated 3-oxo-fatty acyl-[acyl-carrier protein] + CO2 + an [acyl-carrier protein] (the enzyme synthesizes longer multi-unsaturated acyl chains averaging 54 carbons units) [Borgaro 2011]
Substrates and products in Escherichia coli: lauroyl-CoA + malonyl-CoA -> ? (2% activity compared to lauroyl-[acyl-carrier protein from Escherichia coli] plus malonyl-[acyl-carrier protein from Escherichia coli]) [Borgaro 2011]; lauroyl-CoA + malonyl-phosphopantetheine -> ? (1% activity compared to lauroyl-[acyl-carrier protein from Escherichia coli] plus malonyl-[acyl-carrier protein from Escherichia coli]) [Borgaro 2011]; lauroyl-CoA + malonyl-phosphopantetheine 14-mer -> ? (108% activity compared to lauroyl-[acyl-carrier protein from Escherichia coli] plus malonyl-[acyl-carrier protein from Escherichia coli]) [Borgaro 2011]; lauroyl-CoA + malonyl-phosphopantetheine 16-mer -> ? (100% activity compared to lauroyl-[acyl-carrier protein from Escherichia coli] plus malonyl-[acyl-carrier protein from Escherichia coli]) [Borgaro 2011]; lauroyl-CoA + malonyl-phosphopantetheine 8-mer -> ? (22% activity compared to lauroyl-[acyl-carrier protein from Escherichia coli] plus malonyl-[acyl-carrier protein from Escherichia coli]) [Borgaro 2011]; lauroyl-[acyl-carrier protein from Escherichia coli] + malonyl-[acyl-carrier protein from Escherichia coli] -> ? (100% activity) [Borgaro 2011]
KM in Escherichia coli: 0.0061 mM for malonyl-phosphopantetheine 14-mer (wild type enzyme, at pH 8.5 and 25°C) [Borgaro 2011]; 0.0062 mM for malonyl-phosphopantetheine 16-mer (wild type enzyme, at pH 8.5 and 25°C) [Borgaro 2011]; 0.0237 mM for malonyl-phosphopantetheine 8-mer (wild type enzyme, at pH 8.5 and 25°C) [Borgaro 2011]; 0.0283 mM for malonyl-CoA (mutant enzyme R206G, at pH 8.5 and 25°C) [Borgaro 2011]; 0.51 mM for malonyl-CoA (wild type enzyme, at pH 8.5 and 25°C) [Borgaro 2011]; 0.59 mM for malonyl-phosphopantetheine (wild type enzyme, at pH 8.5 and 25°C) [Borgaro 2011]
kcat in Escherichia coli: 0.018 s-1 for malonyl-phosphopantetheine 8-mer (wild type enzyme, at pH 8.5 and 25°C) [Borgaro 2011]; 0.021 s-1 for malonyl-CoA (mutant enzyme R206G, at pH 8.5 and 25°C) [Borgaro 2011]; 0.022 s-1 for malonyl-phosphopantetheine (wild type enzyme, at pH 8.5 and 25°C) [Borgaro 2011]; 0.022 s-1 for malonyl-phosphopantetheine 16-mer (wild type enzyme, at pH 8.5 and 25°C) [Borgaro 2011]; 0.023 s-1 for malonyl-phosphopantetheine 14-mer (wild type enzyme, at pH 8.5 and 25°C) [Borgaro 2011]; 0.042 s-1 for malonyl-CoA (wild type enzyme, at pH 8.5 and 25°C) [Borgaro 2011]
kcat/KM in Escherichia coli: 0.022 mM-1 s-1 for malonyl-phosphopantetheine 16-mer (wild type enzyme, at pH 8.5 and 25°C) [Borgaro 2011]; 0.037 mM-1 s-1 for malonyl-phosphopantetheine (wild type enzyme, at pH 8.5 and 25°C) [Borgaro 2011]; 0.083 mM-1 s-1 for malonyl-CoA (wild type enzyme, at pH 8.5 and 25°C) [Borgaro 2011]; 0.833 mM-1 s-1 for malonyl-CoA (mutant enzyme R206G, at pH 8.5 and 25°C) [Borgaro 2011]; 3.83 mM-1 s-1 for malonyl-phosphopantetheine 14-mer (wild type enzyme, at pH 8.5 and 25°C) [Borgaro 2011]; 4.17 mM-1 s-1 for malonyl-phosphopantetheine 8-mer (wild type enzyme, at pH 8.5 and 25°C) [Borgaro 2011]
Function in Escherichia coli: metabolism (the enzyme can catalyze both saturated and unsaturated fatty acid biosynthesis) [Borgaro 2011]
Variants in Escherichia coli: R206G (the mutant shows a 10fold increase in kcat/Km when malonyl-CoA is varied at a fixed concentration of lauroyl-CoA (0.1 mM)) [Borgaro 2011]
Cloning in Escherichia coli: expressed in Escherichia coli pLysS cells [Borgaro 2011]
Purification in Escherichia coli: nickel affinity column chromatography [Borgaro 2011]
Names used in Escherichia coli: ACP specific beta-ketoacyl synthase [Borgaro 2011]; beta-ketoacyl-ACP synthase [Borgaro 2011]; FabF [Borgaro 2011]; KASII [Borgaro 2011]

Protein in Mycobacterium tuberculosis H37Rv: gene mtkasB, i.e. Rv2246 [Sridharan 2007a]; studied in [Kremer 2000, Schaeffer 2001, Molle 2006, Sridharan 2007b, Gao 2003, Bhatt 2007a, Vilcheze 2014, Slayden 2002]
Natural substrates and products in Mycobacterium tuberculosis H37Rv: the beta-ketoacyl acyl carrier protein synthase II is a mycobacterial elongation condensing enzyme involved in FAS-II, FAS-II is considered to elongate medium chain length fatty acyl primers to provide long chain, C56, precursors of mycolic acids, mycolic acids are long chain alpha-alkyl branched, beta-hydroxy fatty acids that represent a characteristic component of the Mycobacterium tuberculosis cell wall [Sridharan 2007a]; an ultra-long-chain di-unsaturated acyl-[acyl-carrier protein] + a malonyl-[acyl-carrier protein] -> an ultra-long-chain di-unsaturated 3-oxo-fatty acyl-[acyl-carrier protein] + CO2 + an [acyl-carrier protein] [Molle 2006, Sridharan 2007b, Gao 2003, Bhatt 2007a]; an ultra-long-chain di-unsaturated acyl-[acyl-carrier protein] + a malonyl-[acyl-carrier protein] -> an ultra-long-chain di-unsaturated 3-oxo-fatty acyl-[acyl-carrier protein] + CO2 + an [acyl-carrier protein] (C38-C42) [Slayden 2002]
Substrates and products in Mycobacterium tuberculosis H37Rv: the enzyme catalyzes the Claisen-type condensation reaction [Sridharan 2007a]; palmitoyl-[acyl-carrier protein M] + malonyl-[acyl-carrier protein M] -> ? [Molle 2006]; palmitoyl-CoA + a malonyl-[acyl-carrier protein] -> ? [Sridharan 2007b]; palmitoyl-CoA + malonyl-[acyl-carrier protein AcpM] -> ? [Slayden 2002]

Protein in Mycobacterium tuberculosis CDC1551: studied in [Yamada 2012]

References:
[Sridharan 2007a] Sridharan, S.; Wang, L.; Brown, A.K.; Dover, L.G.; Kremer, L.; Besra, G.S.; Sacchettini, J.C. X-ray crystal structure of Mycobacterium tuberculosis beta-ketoacyl acyl carrier protein synthase II (mtKasB) (2007), J. Mol. Biol., 366, 469-480.
[Borgaro 2011] Borgaro, J.; Chang, A.; MacHutta, C.; Zhang, X.; Tonge, P. Substrate recognition by beta-ketoacyl-ACP synthases (2011), Biochemistry, 50, 10678-10686 .
[Kremer 2000] Kremer, L.; Douglas, J.D.; Baulard, A.R.; Morehouse, C.; Guy, M.R.; Alland, D.; Dover, L.G.; Lakey, J.H.; Jacobs, W.R.; Brennan, P.J.; Minnikin, D.E.; Besra, G.S. Thiolactomycin and related analogues as novel anti-mycobacterial agents targeting KasA and KasB condensing enzymes in Mycobacterium tuberculosis (2000), J. Biol. Chem., 275, 16857-16864 .
[Schaeffer 2001] Schaeffer, M.L.; Agnihotri, G.; Volker, C.; Kallender, H.; Brennan, P.J.; Lonsdale, J.T. Purification and biochemical characterization of the Mycobacterium tuberculosis beta-ketoacyl-acyl carrier protein synthases KasA and KasB (2001), J. Biol. Chem., 276, 47029-47037 .
[Molle 2006] Molle, V.; Brown, A.; Besra, G.; Cozzone, A.; Kremer, L. The condensing activities of the Mycobacterium tuberculosis type II fatty acid synthase are differentially regulated by phosphorylation (2006), J. Biol. Chem., 281, 30094-30103 .
[Machutta 2010] Machutta, C.A.; Bommineni, G.R.; Luckner, S.R.; Kapilashrami, K.; Ruzsicska, B.; Simmerling, C.; Kisker, C.; Tonge, P.J. Slow onset inhibition of bacterial beta-ketoacyl-acyl carrier protein synthases by thiolactomycin (2010), J. Biol. Chem., 285, 6161-6169 .
[Sridharan 2007b] Sridharan, S.; Wang, L.; Brown, A.; Dover, L.; Kremer, L.; Besra, G.; Sacchettini, J. X-ray crystal structure of Mycobacterium tuberculosis beta-ketoacyl acyl carrier protein synthase II (mtKasB) (2007), J. Mol. Biol., 366, 469-480 .
[Gao 2003] Gao, L.Y.; Laval, F.; Lawson, E.H.; Groger, R.K.; Woodruff, A.; Morisaki, J.H.; Cox, J.S.; Daffe, M.; Brown, E.J. Requirement for kasB in Mycobacterium mycolic acid biosynthesis, cell wall impermeability and intracellular survival implications for therapy (2003), Mol. Microbiol., 49, 1547-1563 .
[Bhatt 2007a] Bhatt, A.; Molle, V.; Besra, G.; Jacobs Jr., W.; Kremer, L. The Mycobacterium tuberculosis FAS-II condensing enzymes Their role in mycolic acid biosynthesis, acid-fastness, pathogenesis and in future drug development (2007), Mol. Microbiol., 64, 1442-1454 .
[Vilcheze 2014] Vilcheze, C.; Molle, V.; Carrere-Kremer, S.; Leiba, J.; Mourey, L.; Shenai, S.; Baronian, G.; Tufariello, J.; Hartman, T.; Veyron-Churlet, R.; Trivelli, X.; Tiwari, S.; Weinrick, B.; Alland, D.; Guerardel, Y.; Jacobs Jr., W.; Kremer, L. Phosphorylation of KasB regulates virulence and acid-fastness in Mycobacterium tuberculosis (2014), PLoS Pathog., 10, e1004115 .
[Bhatt 2007b] Bhatt, A.; Fujiwara, N.; Bhatt, K.; Gurcha, S.S.; Kremer, L.; Chen, B.; Chan, J.; Porcelli, S.A.; Kobayashi, K.; Besra, G.S.; Jacobs, W.R. Deletion of kasB in Mycobacterium tuberculosis causes loss of acid-fastness and subclinical latent tuberculosis in immunocompetent mice (2007), Proc. Natl. Acad. Sci. USA, 104, 5157-5162 .
[Slayden 2002] Slayden, R.; Barry III, C. The role of KasA and KasB in the biosynthesis of meromycolic acids and isoniazid resistance in Mycobacterium tuberculosis (2002), Tuberculosis, 82, 149-160 .
[Yamada 2012] Yamada, H.; Bhatt, A.; Danev, R.; Fujiwara, N.; Maeda, S.; Mitarai, S.; Chikamatsu, K.; Aono, A.; Nitta, K.; Jacobs Jr., W.; Nagayama, K. Non-acid-fastness in Mycobacterium tuberculosis DELTAkasB mutant correlates with the cell envelope electron density (2012), Tuberculosis, 92, 351-357 .